MNXR119810: reaction in the MetaNetX namespace

Reaction: a reduced two electron carrier + 1'-hydroxytorulene = 1'-hydroxy-gamma-carotene + Acceptor
Not balanced or not checked.
Compounds:
- a reduced two electron carrier (MNXM36; metacycM:Donor-H2), H4*, charge 0, SMILES [H][*]([H])([H])[H]
- 1'-hydroxytorulene (MNXM5398; chebi:80134), C40H56O, charge 0, SMILES CC1=C(/C=C/C(C)=C/C=C/C(C)=C/C=C/C=C(C)/C=C/C=C(C)/C=C/C=C(C)/C=C/CC(C)(C)O)C(C)(C)CCC1
- 1'-hydroxy-gamma-carotene (MNXM5397; chebi:80133), C40H58O, charge 0, SMILES CC1=C(/C=C/C(C)=C/C=C/C(C)=C/C=C/C=C(C)/C=C/C=C(C)/C=C/C=C(\C)CCCC(C)(C)O)C(C)(C)CCC1
- Acceptor (MNXM8975; keggC:C00028)
EC numbers: 1.3.99

The same reaction in each source database:
- MetaCyc RXN-16059: 1'-hydroxy-gamma-carotene + an oxidized electron carrier => myxocoxanthin + a reduced two electron carrier
